Curated chemical-gene interactions, Comparative Toxicogenomics Database
Organism: Homo sapiens

The compound results in decreased activity of protein:
- ACHE, PNPLA6 (PMID 9268605)

Compound: di-n-butyl-2,2-dichlorovinyl phosphate (MeSH C053753)
